MNXR166734: retinoid isomerohydrolase

Reaction: 11-cis-retinol + a fatty acid = an all-trans-retinyl ester + H2O
Not balanced or not checked.
Compounds:
- 11-cis-retinol (MNXM1363772; chebi:16302), C20H30O, charge 0, SMILES CC1=C(/C=C/C(C)=C/C=C\C(C)=C\CO)C(C)(C)CCC1
- a fatty acid (MNXM1371144; chebi:28868), CO2*, charge -1, SMILES [*]C(=O)[O-]
- an all-trans-retinyl ester (MNXM728433; chebi:63410), C21H29O2*, charge 0, SMILES [*]C(=O)OC/C=C(C)/C=C/C=C(C)/C=C/C1=C(C)CCCC1(C)C
- H2O (WATER; mnx:WATER), H2O, charge 0, SMILES [H]O[H]
EC numbers: 3.1.1.64 (retinoid isomerohydrolase)

The same reaction in each source database:
- Rhea 31771: an all-trans-retinyl ester + H2O = 11-cis-retinol + a fatty acid + H(+)
